ClueGO plug-in, in terms of biological process and biochemical pathway process annotations, revealed biological terms which were associated with the 7 hub-bottlenecks (see )
Assessment of the Microbiome Role in Skin Protection Against UV Irradiation Via Network Analysis. Mohammad Hossein Heidari, et al. J Lasers Med Sci. 2020 Summer;11(3):238-242. PMC7369546, F3

ClueGO plug-in, in terms of biological process and biochemical pathway process annotations, revealed biological terms which were associated with the 7 hub-bottlenecks (see ). The statistical setting is as follows: gene per term: 2; gene percentage: 2; grouping cut-off score ≥ 0.5; and P value ≤ 0.05. Six clusters including “positive regulation of smooth muscle cell proliferation”, “amoebiasis”, “legionellosis”, “regulation of mononuclear cell migration”, “IL17 signaling pathway”, and “IL10 signaling” were identified. The determined biological terms can be considered as a tool to screen the related genes. The action roles of the 7 central nodes are illustrated in . Except for CXCLs, activation is the prominent action between the other genes. Associated cellular components for the 7 central genes are shown in . As it is depicted in , the critical genes are related to the extracellular, plasma membrane, and intracellular components. TNF and IL6 are linked to all components while IL10 and CXCL2 are related to the extracellular component.

Text mining of the figure suggests these Homo sapiens genes: MMP9, IL6, CXCL1
